Organism: Staphylococcus aureus subsp. aureus USA300_TCH1516
Source: Abasy Atlas

Targets (6):
- Sauraur_010100014013, chaperone GroEL
- Sauraur_010100009025, chaperone DnaK
- groL (USA300HOU_2024), chaperonin GroEL
- Sauraur_010100014018, chaperone GroES
- groS (USA300HOU_2025), co-chaperonin GroES
- dnaK (USA300HOU_1581), chaperone DnaK

Regulon: Sauraur_010100009010 regulon
